MNXR162567: 3R 3 Hydroxyacyl CoANADP oxidoreductase

Reaction: 3 oxo 4Z decenoyl CoA (MNXM1091873) + NADPH (MNXM738702) = 3 Hydroxy 4Z decenoyl CoA (MNXM1092429) + NADP(+) (MNXM5)
Not balanced or not checked.
Compounds:
- 3 oxo 4Z decenoyl CoA (MNXM1091873; biggM:3odec4coa)
- NADPH (MNXM738702; chebi:57783), C21H26N7O17P3, charge -4, SMILES NC(=O)C1=CN([C@@H]2O[C@H](COP(=O)([O-])OP(=O)([O-])OC[C@H]3O[C@@H](N4C=NC5=C4N=CN=C5N)[C@H](OP(=O)([O-])[O-])[C@@H]3O)[C@@H](O)[C@H]2O)C=CC1
- 3 Hydroxy 4Z decenoyl CoA (MNXM1092429; biggM:R3hdec4coa)
- NADP(+) (MNXM5; chebi:58349), C21H25N7O17P3, charge -3, SMILES NC(=O)C1=CC=C[N+]([C@@H]2O[C@H](COP(=O)([O-])OP(=O)([O-])OC[C@H]3O[C@@H](N4C=NC5=C4N=CN=C5N)[C@H](OP(=O)([O-])[O-])[C@@H]3O)[C@@H](O)[C@H]2O)=C1

The same reaction in each source database:
- BiGG RHACOAR101 (3R 3 Hydroxyacyl CoANADP oxidoreductase): Nicotinamide adenine dinucleotide phosphate + 3 Hydroxy 4Z decenoyl CoA = H+ + Nicotinamide adenine dinucleotide phosphate - reduced + 3 oxo 4Z decenoyl CoA
